Effect of the combination of rapamycin and resveratrol on the PI3K/Akt/mTORC1 signaling pathway
The Combination of Rapamycin and Resveratrol Blocks Autophagy and Induces Apoptosis in Breast Cancer Cells. Anya Alayev, et al. J Cell Biochem. ;116(3):450-457. PMC4491987, Fig. 6

Effect of the combination of rapamycin and resveratrol on the PI3K/Akt/mTORC1 signaling pathway. Inhibition of mTORC1 by rapamycin induces autophagy, activates Akt signaling and promotes cell survival. Addition of resveratrol treatment prevents rapamycin-induced Akt activation and autophagy induction, promoting the progression to apoptosis.

Text mining of the figure suggests these Homo sapiens genes: IRS1, PDK1, TSC2, TSC1, RHEB, PDCD4, EIF4B
